MNXR168994: reaction in the MetaNetX namespace

Reaction: H(+) (MNXM1) + dipicolinate (MNXM5133) + NADPH (MNXM738702) = NADP(+) (MNXM5) + (S)-2,3-dihydrodipicolinate (MNXM807)
Mass and charge balanced.

The same reaction in each source database:
- Rhea 47092: (S)-2,3-dihydrodipicolinate + NADP(+) = dipicolinate + NADPH + H(+)
